Ortholog: ADP-ribosylation factor 1/2
KEGG ortholog K07937
Symbol: ARF1_2

Pathways
* Phospholipase D signaling pathway (map04072)
* Endocytosis (map04144)
* Vibrio cholerae infection (map05110)
* Pathogenic Escherichia coli infection (map05130)
* Shigellosis (map05131)
* Salmonella infection (map05132)
* Legionellosis (map05134)

Diseases
* Periventricular nodular heterotopia (H00270)

Functional classification
* KEGG Orthology (KO) > Brite Hierarchies > Protein families: genetic information processing > Membrane trafficking
* KEGG Orthology (KO) > Brite Hierarchies > Protein families: signaling and cellular processes > Exosome
* KEGG Orthology (KO) > Brite Hierarchies > Protein families: signaling and cellular processes > GTP-binding proteins
* Membrane trafficking > Endocytosis > Lipid raft mediated endocytosis > GRAF1-dependent endocytosis
* Membrane trafficking > Endocytosis > Arf GTPases and associated proteins > Arf GTPases
* Membrane trafficking > Endosome - Golgi transport > Arf GTPases and associated proteins > Arf GTPases
* Exosome > Exosomal proteins > Proteins found in most exosomes
* GTP-binding proteins > Small (monomeric) G-proteins > Arf/Sar Family > Arf [OT]

Genes in model organisms
* Homo sapiens (human): ARF1
* Mus musculus (house mouse): Arf1, Arf2
* Drosophila melanogaster (fruit fly): Arf1
* Caenorhabditis elegans (nematode): arf-1, warf-1
* Saccharomyces cerevisiae (budding yeast): ARF2, ARF1
* Arabidopsis thaliana (thale cress): ARFD1B, ARFA1F, ARF1, ARFA1D, ARFB1A, ARF1A1C, ARFB1C, ARFA1E, ARFA1B, ARFB1B
* Rattus norvegicus (rat): Arf1, Arf2
* Danio rerio (zebrafish): arf1, arf2b, arf2a
* Schizosaccharomyces pombe (fission yeast): arf1
* Oryza sativa japonica (Japanese rice): 107276116, 4326208, OsJ_03844, 4328177, 4330422, 4334545, ARF, 4342745, 4342746, 4349518

References
* D'Souza-Schorey C and Chavrier P. ARF proteins: roles in membrane traffic and beyond. Nat Rev Mol Cell Biol 7:347-58 (2006) doi:10.1038/nrm1910
* Trautwein M et al. Arf1p provides an unexpected link between COPI vesicles and mRNA in Saccharomyces cerevisiae. Mol Biol Cell 15:5021-37 (2004) doi:10.1091/mbc.E04-05-0411
